Tut4 (MGI:MGI:2445126)
Organism: Mus musculus
Type: Gene Ontology causal activity model

Annotated activities:
- Tut4 acts causally upstream of or within cytokine production [PMID 16643855]
- Tut4 acts causally upstream of or within regulation of lipopolysaccharide-mediated signaling pathway [PMID 16643855]
- Tut4 acts causally upstream of or within negative regulation of canonical NF-kappaB signal transduction [PMID 16643855]
- Tut4 has protein binding [PMID 16643855]
Other statements:
- Tut4 (located in cytoplasm) [PMID 16643855]
- Tut4 (located in nucleus) [PMID 16643855]